Candidate Homo sapiens genes, from OCR of the figure and alias matching: SYK, NLRP3, IL1B

Caption: Dendritic cells being one of the major IL-1β producers in pulmonary H. capsulatum infection, the pathogen is recognized preferentially by Dectin-2 and less so by Dectin-1 in dendritic cells. The recognition triggers Syk-JNK signaling pathway that leads to IL-1β production. Syk-JNK signaling provides signal 1 to induce pro-IL-1β synthesis as well as signal 2 to activate cathepsin B release. While K+ efflux also functions as signal 2, it is independent of either receptor. Signal 1 and 2 together promote NLRP3 inflammasome assembly and activation for IL-1β release.
Paper: Dectin-2 is a primary receptor for NLRP3 inflammasome activation in dendritic cell response to Histoplasma capsulatum. Tzu-Hsuan Chang, et al. PLoS Pathog. 2017 Jul;13(7):e1006485. PMC5510910, F9
Pathway figure: Dectin-2 is a primary receptor for NLRP3 inflammasome activation in dendritic cell response to Histoplasma capsulatum
